Ortholog: capsule synthesis positive regulator AcpB
KEGG ortholog K22980
Symbol: acpB

Modules
  Bacillus anthracis pathogenicity signature, polyglutamic acid capsule biosynthesis (M00860)

Functional classification
  KEGG Orthology (KO) > Brite Hierarchies > Protein families: genetic information processing > Transcription factors
  Transcription factors > Prokaryotic type > Other transcription factors > BglG family

Cross-references
  COG: COG3711

References
  Drysdale M et al. atxA controls Bacillus anthracis capsule synthesis via acpA and a newly discovered regulator, acpB. J Bacteriol 186:307-15 (2004) doi:10.1128/JB.186.2.307-315.2004
